Drug: Eperisone (INN)
KEGG drug D07898

[Properties]
* Formula: C17H25NO
* Exact mass: 259.1936
* Mol weight: 259.39

[Efficacy]
* Muscle relaxant

[Class]
* Musculo-skeletal system agent
* DG02029  Muscle relaxant
* DG01974  Centrally acting muscle relaxant

[Classification]
* Anatomical Therapeutic Chemical (ATC) classification > M MUSCULO-SKELETAL SYSTEM > M03 MUSCLE RELAXANTS > M03B MUSCLE RELAXANTS, CENTRALLY ACTING AGENTS > M03BX Other centrally acting agents > M03BX09 Eperisone
* Drug groups > Musculo-skeletal system agent > DG02029  Muscle relaxant > DG01974  Centrally acting muscle relaxant > DG00776  Eperisone

[Comment]
* ATC code: M03BX09
* Chemical structure group: DG00776
* Product (DG00776): D01671<JP>

[Cross-references]
* CAS: 64840-90-0
* PubChem: 96024594
* ChEBI: 77069
* LigandBox: D07898
* J-GLOBAL: J32.876F
